MNXR200938: reaction in the MetaNetX namespace

Reaction: adenosine 3',5'-bisphosphate + S-(9Z-tetradecenoyl)-4'-phosphopantetheine + 2 H(+) = (9Z)-tetradecenoyl-CoA + H2O
Mass and charge balanced.
Compounds:
- adenosine 3',5'-bisphosphate (MNXM1103458; chebi:58343), C10H11N5O10P2, charge -4, SMILES NC1=NC=NC2=C1N=CN2[C@@H]1O[C@H](COP(=O)([O-])[O-])[C@@H](OP(=O)([O-])[O-])[C@H]1O
- S-(9Z-tetradecenoyl)-4'-phosphopantetheine (MNXM1129264; chebi:172389), C25H45N2O8PS, charge -2, SMILES CCCC/C=C\CCCCCCCC(=O)SCCNC(=O)CCNC(=O)[C@H](O)C(C)(C)COP(=O)([O-])[O-]
- H(+) (MNXM1; mnx:PROTON), H, charge 1, SMILES [H+]
- (9Z)-tetradecenoyl-CoA (MNXM1103805; chebi:65060), C35H56N7O17P3S, charge -4, SMILES CCCC/C=C\CCCCCCCC(=O)SCCNC(=O)CCNC(=O)[C@H](O)C(C)(C)COP(=O)([O-])OP(=O)([O-])OC[C@H]1O[C@@H](N2C=NC3=C2N=CN=C3N)[C@H](O)[C@@H]1OP(=O)([O-])[O-]
- H2O (WATER; mnx:WATER), H2O, charge 0, SMILES [H]O[H]

The same reaction in each source database:
- Rhea 67544: (9Z)-tetradecenoyl-CoA + H2O = S-(9Z-tetradecenoyl)-4'-phosphopantetheine + adenosine 3',5'-bisphosphate + 2 H(+)
